1-acyl-2-(5Z,8Z,11Z,14Z-eicosatetraenoyl)-sn-glycero-3-phosphocholine + H2O = 2-(5Z,8Z,11Z,14Z)-eicosatetraenoyl-sn-glycero-3-phosphocholine + a fatty acid + H(+)
Rhea reaction RHEA:74247

Left side:
- 1-acyl-2-(5Z,8Z,11Z,14Z-eicosatetraenoyl)-sn-glycero-3-phosphocholine [1-acyl-2-arachidonoyl-sn-glycero-3-phosphocholine]: CHEBI:75063; formula C29H49NO8PR, charge 0; SMILES *C(=O)OC[C@H](COP(=O)([O-])OCC[N+](C)(C)C)OC(=O)CCC/C=C\C/C=C\C/C=C\C/C=C\CCCCC
- H2O [water]: CHEBI:15377; formula H2O, charge 0; SMILES O
Right side:
- 2-(5Z,8Z,11Z,14Z)-eicosatetraenoyl-sn-glycero-3-phosphocholine [2-arachidonoyl-sn-glycero-3-phosphocholine]: CHEBI:76079; formula C28H50NO7P, charge 0; SMILES CCCCC/C=C\C/C=C\C/C=C\C/C=C\CCCC(=O)O[C@H](CO)COP(=O)([O-])OCC[N+](C)(C)C
- a fatty acid [fatty acid anion]: CHEBI:28868; formula CO2R, charge -1; SMILES *C(=O)[O-]
- H(+) [hydron]: CHEBI:15378; formula H, charge 1; SMILES [H+]
Reaction SMILES (left to right): *C(=O)OC[C@H](COP(=O)([O-])OCC[N+](C)(C)C)OC(=O)CCC/C=C\C/C=C\C/C=C\C/C=C\CCCCC.[H]O[H]>>CCCCC/C=C\C/C=C\C/C=C\C/C=C\CCCC(=O)O[C@H](CO)COP(=O)([O-])OCC[N+](C)(C)C.*C(=O)[O-].[H+]
Status: approved, chemically balanced.
Gene Ontology function: GO:0008970 glycerophospholipid phospholipase A1 activity
Specific form of: a 1,2-diacyl-sn-glycero-3-phosphocholine + H2O = a 2-acyl-sn-glycero-3-phosphocholine + a fatty acid + H(+) (RHEA:18689)

Enzymes curated in Swiss-Prot (3 proteins, 3 organisms):
- Homo sapiens (Human): DDHD1, Phospholipase DDHD1 (Q8NEL9; physiological direction left-to-right; experimental; PMID:20359546)
- Bos taurus (Bovine): DDHD1, Phospholipase DDHD1 (O46606; physiological direction left-to-right; by similarity)
- Mus musculus (Mouse): Ddhd1, Phospholipase DDHD1 (Q80YA3; physiological direction left-to-right; by similarity)

Literature: PMID:20359546
